microRNA: hsa-miR-375
Species: Homo sapiens
Database: DIANA-TarBase

Experimentally supported targets (157):
ABCB10 ABI2 ABRAXAS2 AEBP2 AFF4 AKAP9 ALMS1 AMOT ANKRD26 ANKRD34A ANKRD36C ARID5B ARLN ATP10D ATP1B1 ATP23 ATRX B3GNT7 BAZ2B BMP2K BMPR2 BPTF BTBD7 C1GALT1 CAPN8
CBX6 CCDC12 CCDC152 CCDC158 CCDC88C CDH10 CENPQ CEP350 CEP44 CHAMP1 CHD6 CHD8 CHIC1 CIP2A CLCN3 CPM CUL2 DACT1 DLC1 DNAAF11 DNAJC10 EIF2AK2 EIF2S1 EIF3M EIF4G1
ELAVL1 EPB41 ETV6 FLNB FYTTD1 GADD45A GCC2 GLIPR1 GOLGA1 GPATCH2 GTF2I GTPBP10 HELQ HNRNPR HSP90AB1 HSPA8 JMJD6 JUN KCNE3 KCNH7 KCNJ3 KLF10 KLF5 KTN1 LARP4B
LDHB LIMCH1 LIMK2 LMAN1 LRAT MAL2 MAP1A MDM2 MT1X MTDH MTPN MXI1 MYH10 MYO5B MYT1L NAT10 NELFCD NFIL3 NIPAL3 NKX6-1 NOLC1 NPHP1 NR2F2 NUFIP2 NUP93
OTULIN PAQR3 PCLO PDE11A PDGFRA PEDS1-UBE2V1 PEX13 PHAX PHLDB2 PLOD2 PNLIPRP2 POC1B PRDX1 PRKAA2 PRKDC RAF1 REL RIMKLB RIT1 RNF6 RP5-850E9.3 SEC11C SERPINE2 SETD2 SFXN1
SHLD2 SHOC2 SHROOM3 SKIL SLC24A3 SLK SNX29 SPAG16 SPEN SRGAP1 SRSF6 SYNE2 SYT4 TBCE TFRC TMF1 TOMM20 TPRKB TRIP11 TRPS1 TRRAP TTC1 TTN USP24 USP6NL
USP8 VPS13A VPS50 WBP1 YBX1 ZFP82 ZNF106
